Possible Homo sapiens genes, matched automatically to the figure's text: HLA-DRB1, BRAF, KRAS

Caption: Heterogeneity between molecular subtypes was assessed in case-case comparison. For the pathways, heterogeneity was assessed using the traditional pathway as reference.
Paper: Smoking, alcohol consumption and colorectal cancer risk by molecular pathological subtypes and pathways. Efrat L. Amitay, et al. Br J Cancer. 2020 May 26;122(11):1604-1610. PMC7250912, F1
Pathway figure: Smoking, alcohol consumption and colorectal cancer risk by molecular pathological subtypes and pathways
